Exosomal miRNA biogenesis, sorting, trafficking, and biological function
The Role of Exosomes and Exosomal MicroRNA in Cardiovascular Disease. Dongdong Zheng, et al. Front Cell Dev Biol. 2020;8:616161. PMC7835482, F2

Exosomal miRNA biogenesis, sorting, trafficking, and biological function. Most miRNAs are encoded by their own genes. RNA polymerase II transcribes these genes, producing pri-miRNA. Pri-miRNA is processed in the nucleus by Drasha, generating pre-miRNA. Pre-miRNA is then transported to the cytoplasm by Exportin 5. It is further processed in the cytoplasm by Dicer, generating mature miRNA. Four sorting pathways exist for miRNA entry into the exosome, namely, the sphingomyelinase 2-dependent pathway, hnRNP-dependent pathway, miRNA-induced silencing complex (miRISC) associated pathway, and sequence-dependent pathway involving the 3′-end of miRNA. Exosomal miRNA plays a role in post-transcriptional gene regulation upon uptake by neighboring or distant cell. It enters the target cell and combines with the target mRNA molecule based on partial sequence complementarity. miRNAs inhibit protein synthesis by forming miRISC, a complex with specific proteins. AGO2 and GW182 are the core components of miRISC.
